# glycerol dehydratase
EC 4.2.1.30
Class: Lyases > Carbon-oxygen lyases > Hydro-lyases
Systematic name: glycerol hydro-lyase (3-hydroxypropanal-forming)
Also called: glycerol dehydrase; glycerol hydro-lyase; dhaB (gene name)

## Reaction
glycerol = 3-hydroxypropanal + H2O

## Reactions in KEGG
Glycerol <=> 3-Hydroxypropanal + H2O (R01047)

## Substrates
glycerol

## Products
3-hydroxypropanal; H2O

## Pathways
Glycerolipid metabolism (map00561)

## Comment
Two different forms of the enzyme have been described. One form requires a cobamide cofactor, while the other is a glycyl radical enzyme.

## Orthologs
glycerol dehydratase medium subunit (dhbC, K06121)
glycerol dehydratase large subunit (dhaB, K06120)
glycerol dehydratase small subunit (dhbE, K06122)

## History
EC 4.2.1.30 created 1972

## References
SMILEY KL and SOBOLOV M. A cobamide-requiring glycerol dehydrase from an acrolein-forming Lactobacillus. Arch Biochem Biophys 97:538-43 (1962) PMID:14039344
Schneider Z and Pawelkiewicz J. The properties of glycerol dehydratase isolated from Aerobacter aerogenes, and the properties of the apoenzyme subunits. Acta Biochim Pol 13:311-28 (1966) PMID:5962440
Schneider Z et al. Purification and properties of glycerol dehydrase. J Biol Chem 245:3388-96 (1970) PMID:4989992
Forage RG and Foster MA. Glycerol fermentation in Klebsiella pneumoniae: functions of the coenzyme B12-dependent glycerol and diol dehydratases. J Bacteriol 149:413-9 (1982) PMID:7035429
O'Brien JR et al. Insight into the mechanism of the B12-independent glycerol dehydratase from Clostridium butyricum: preliminary biochemical and structural characterization. Biochemistry 43:4635-45 (2004) PMID:15096031
